Role of Calcineurin-dependent NFAT signaling in lymphocytes

Organism: Homo sapiens
Source: NCI-Nature Pathway Interaction Database nfat_3pathway

Outcomes:
- apoptosis: positive regulators: BCL2/BAX
- apoptosis: negative regulators: FKBP38/BCL2 {active}
- apoptosis: positive regulators: BAD/BCL-X(L) {form 2}
- activation-induced cell death of T cells: negative regulators: CABIN1/MEF2D {inactive}
- positive T cell selection: positive regulators: NFAT4 (NFATC3) {active}
- catabolic process: positive regulators: DSCR1 (RCAN1) {O-phospho-L-serine at 158, O-phospho-L-serine at 162}

Steps (the source gives no order; links and order are inferred where one step's product is used by another), forming a cycle whose starting point here is arbitrary:

(1) Complex assembly
Inputs: NFAT1/CK1 alpha {inactive} [cytoplasm]
Outputs: CK1 alpha (CSNK1A1) + NFAT1 (NFATC2) {active, O-phospho-L-serine at 53, O-phospho-L-serine at 56, O-phospho-L-serine at 243} [nucleus]
Catalyst: CaM/Ca2+/Calcineurin A alpha-beta B1 {active, form 1}
Where:
  NFAT1/CK1 alpha {inactive} = complex of NFAT1 (NFATC2) {O-phospho-L-serine at 53, O-phospho-L-serine at 56, O-phospho-L-serine at 110, O-phospho-L-serine at 171, O-phospho-L-serine at 172, O-phospho-L-serine at 174, O-phospho-L-serine at 175, O-phospho-L-serine at 177, O-phospho-L-serine at 180, O-phospho-L-serine at 213, O-phospho-L-serine at 217, O-phospho-L-serine at 221, O-phospho-L-serine at 243, O-phospho-L-serine at 268, O-phospho-L-serine at 274, O-phospho-L-serine at 276, O-phospho-L-serine at 280, O-phospho-L-serine at 326}, CK1 alpha (CSNK1A1)
  CaM/Ca2+/Calcineurin A alpha-beta B1 {active, form 1} = complex of Calcineurin A alpha-beta B1, CaM, Ca2+
  Calcineurin A alpha-beta B1 = any of Calcineurin A alpha B1, Calcineurin A beta B1
References, PMID: 15121840
Next: step 2, step 6, step 3, step 10

(2) Complex assembly
Inputs: CK1 alpha (CSNK1A1) + NFAT1 (NFATC2) {inactive, O-phospho-L-serine at 53, O-phospho-L-serine at 56, O-phospho-L-serine at 110, O-phospho-L-serine at 171, O-phospho-L-serine at 172, O-phospho-L-serine at 174, O-phospho-L-serine at 175, O-phospho-L-serine at 177, O-phospho-L-serine at 180, O-phospho-L-serine at 213, O-phospho-L-serine at 217, O-phospho-L-serine at 221, O-phospho-L-serine at 243, O-phospho-L-serine at 268, O-phospho-L-serine at 274, O-phospho-L-serine at 276, O-phospho-L-serine at 280, O-phospho-L-serine at 326} [cytoplasm]
Outputs: NFAT1/CK1 alpha {inactive} [cytoplasm]
References, PMID: 15121840
Next: step 1

(3)
Inputs: NFAT1 (NFATC2) {active, O-phospho-L-serine at 53, O-phospho-L-serine at 56, O-phospho-L-serine at 243}
Outputs: NFAT1 (NFATC2) {O-phospho-L-serine at 53, O-phospho-L-serine at 56, O-phospho-L-serine at 110, O-phospho-L-serine at 171, O-phospho-L-serine at 172, O-phospho-L-serine at 174, O-phospho-L-serine at 175, O-phospho-L-serine at 177, O-phospho-L-serine at 180, O-phospho-L-serine at 213, O-phospho-L-serine at 217, O-phospho-L-serine at 221, O-phospho-L-serine at 243, O-phospho-L-serine at 268, O-phospho-L-serine at 274, O-phospho-L-serine at 276, O-phospho-L-serine at 280, O-phospho-L-serine at 326}
Location: nucleus
Catalyst: GSK3beta | CK1 alpha (CSNK1A1) | PKA (PRKACA) | p38 alpha (MAPK14) {active, O-phospho-L-threonine at 180, O4'-phospho-L-tyrosine at 182}
Negative regulators: Ca2+ [cytoplasm]
References, PMID: 11030334, 15121840, 10788511
Next: step 4

(4) Transport with reaction
Inputs: NFAT1 (NFATC2) {O-phospho-L-serine at 53, O-phospho-L-serine at 56, O-phospho-L-serine at 110, O-phospho-L-serine at 171, O-phospho-L-serine at 172, O-phospho-L-serine at 174, O-phospho-L-serine at 175, O-phospho-L-serine at 177, O-phospho-L-serine at 180, O-phospho-L-serine at 213, O-phospho-L-serine at 217, O-phospho-L-serine at 221, O-phospho-L-serine at 243, O-phospho-L-serine at 268, O-phospho-L-serine at 274, O-phospho-L-serine at 276, O-phospho-L-serine at 280, O-phospho-L-serine at 326} [nucleus]
Outputs: NFAT1 (NFATC2) {inactive, O-phospho-L-serine at 53, O-phospho-L-serine at 56, O-phospho-L-serine at 110, O-phospho-L-serine at 171, O-phospho-L-serine at 172, O-phospho-L-serine at 174, O-phospho-L-serine at 175, O-phospho-L-serine at 177, O-phospho-L-serine at 180, O-phospho-L-serine at 213, O-phospho-L-serine at 217, O-phospho-L-serine at 221, O-phospho-L-serine at 243, O-phospho-L-serine at 268, O-phospho-L-serine at 274, O-phospho-L-serine at 276, O-phospho-L-serine at 280, O-phospho-L-serine at 326} [cytoplasm]
Catalyst: Exportin 1/Ran/NUP214
Where:
  Exportin 1/Ran/NUP214 = complex of NUP214, Exportin 1 (XPO1), Ran
References, PMID: 16943420
Next: step 2, step 5, step 11

(5) Transport with reaction
Inputs: NFAT1 (NFATC2) {inactive, O-phospho-L-serine at 53, O-phospho-L-serine at 56, O-phospho-L-serine at 110, O-phospho-L-serine at 171, O-phospho-L-serine at 172, O-phospho-L-serine at 174, O-phospho-L-serine at 175, O-phospho-L-serine at 177, O-phospho-L-serine at 180, O-phospho-L-serine at 213, O-phospho-L-serine at 217, O-phospho-L-serine at 221, O-phospho-L-serine at 243, O-phospho-L-serine at 268, O-phospho-L-serine at 274, O-phospho-L-serine at 276, O-phospho-L-serine at 280, O-phospho-L-serine at 326} [cytoplasm]
Outputs: NFAT1 (NFATC2) {active, O-phospho-L-serine at 53, O-phospho-L-serine at 56, O-phospho-L-serine at 243} [nucleus]
Catalyst: CaM/Ca2+/Calcineurin A alpha-beta B1 {active, form 1}
References, PMID: 11030334
Next: step 6, step 3

(6)
Inputs: NFAT1 (NFATC2) {active, O-phospho-L-serine at 53, O-phospho-L-serine at 56, O-phospho-L-serine at 243}
Outputs: NFAT1 (NFATC2) {active, O-phospho-L-serine at 53, O-phospho-L-serine at 56, O-phospho-L-threonine at 116, O-phospho-L-serine at 168, O-phospho-L-serine at 243}
Location: nucleus
Catalyst: Jnk1 (MAPK8) {active, O-phospho-L-threonine at 183, O4'-phospho-L-tyrosine at 185}
References, PMID: 15743762
Next: step 7

(7)
Inputs: NFAT1 (NFATC2) {active, O-phospho-L-serine at 53, O-phospho-L-serine at 56, O-phospho-L-threonine at 116, O-phospho-L-serine at 168, O-phospho-L-serine at 243}
Outputs: NFAT1 (NFATC2) {active, O-phospho-L-serine at 53, O-phospho-L-serine at 56, O-phospho-L-threonine at 116, O-phospho-L-serine at 168, O-phospho-L-serine at 243}
Location: nucleus
Catalyst: COT (MAP3K8)
References, PMID: 11356833
Next: step 8

(8)
Inputs: NFAT1 (NFATC2) {active, O-phospho-L-serine at 53, O-phospho-L-serine at 56, O-phospho-L-threonine at 116, O-phospho-L-serine at 168, O-phospho-L-serine at 243}
Outputs: NFAT1 (NFATC2) {active, O-phospho-L-serine at 53, O-phospho-L-serine at 56, O-phospho-L-threonine at 116, O-phospho-L-serine at 168, O-phospho-L-serine at 243, sumoylated lysine at 682, sumoylated lysine at 895}
Location: nucleus
Catalyst: DAG | Ca2+ [cytoplasm]
References, PMID: 15117942
Next: step 9, step 22

(9)
Inputs: NFAT1 (NFATC2) {active, O-phospho-L-serine at 53, O-phospho-L-serine at 56, O-phospho-L-threonine at 116, O-phospho-L-serine at 168, O-phospho-L-serine at 243, sumoylated lysine at 682, sumoylated lysine at 895}
Location: nucleus

(10) Complex assembly
Inputs: CK1 alpha (CSNK1A1) + NFAT4 (NFATC3) [cytoplasm]
Outputs: NFAT4/CK1 alpha {inactive} [cytoplasm]
Catalyst: MEKK1 (MAP3K1) {active, O-phospho-L-threonine at 1400, O-phospho-L-threonine at 1412} | Ca2+ [cytoplasm]
Where:
  NFAT4/CK1 alpha {inactive} = complex of CK1 alpha (CSNK1A1), NFAT4 (NFATC3) {O-phospho-L-threonine at 204, O-phospho-L-serine at 207, O-phospho-L-threonine at 210, O-phospho-L-serine at 211, O-phospho-L-serine at 215}
References, PMID: 9630228

(11)
Inputs: NFAT1 (NFATC2) {inactive, O-phospho-L-serine at 53, O-phospho-L-serine at 56, O-phospho-L-serine at 110, O-phospho-L-serine at 171, O-phospho-L-serine at 172, O-phospho-L-serine at 174, O-phospho-L-serine at 175, O-phospho-L-serine at 177, O-phospho-L-serine at 180, O-phospho-L-serine at 213, O-phospho-L-serine at 217, O-phospho-L-serine at 221, O-phospho-L-serine at 243, O-phospho-L-serine at 268, O-phospho-L-serine at 274, O-phospho-L-serine at 276, O-phospho-L-serine at 280, O-phospho-L-serine at 326}
Outputs: NFAT1 (cleaved) {inactive}
Location: cytoplasm
Catalyst: Caspase 3 (tetramer) {active}
Where:
  NFAT1 (cleaved) {inactive} = any of NFAT1 fragment 3 (NFATC2), NFAT1 fragment 2 (NFATC2), NFAT1 fragment 1 (NFATC2)
  Caspase 3 (tetramer) {active} = complex of 2 Caspase 3 p12 (CASP3), 2 Caspase 3 p17 (CASP3)
References, PMID: 16455648

(12)
Inputs: NFATc (NFATC1) {O-phospho-L-serine at 245, O-phospho-L-serine at 269, O-phospho-L-serine at 294}
Outputs: NFATc (NFATC1) {O-phospho-L-serine at 233, O-phospho-L-serine at 237, O-phospho-L-serine at 245, O-phospho-L-serine at 269, O-phospho-L-serine at 278, O-phospho-L-serine at 282, O-phospho-L-serine at 286, O-phospho-L-serine at 290, O-phospho-L-serine at 294, O-phospho-L-serine at 299}
Location: nucleus
Catalyst: GSK3beta
References, PMID: 12351631, 9072970
Next: step 13

(13)
Inputs: NFATc (NFATC1) {O-phospho-L-serine at 233, O-phospho-L-serine at 237, O-phospho-L-serine at 245, O-phospho-L-serine at 269, O-phospho-L-serine at 278, O-phospho-L-serine at 282, O-phospho-L-serine at 286, O-phospho-L-serine at 290, O-phospho-L-serine at 294, O-phospho-L-serine at 299}
Outputs: NFATc (NFATC1) {O-phospho-L-serine at 187, O-phospho-L-threonine at 214, O-phospho-L-threonine at 215, O-phospho-L-serine at 233, O-phospho-L-serine at 237, O-phospho-L-serine at 245, O-phospho-L-serine at 269, O-phospho-L-serine at 278, O-phospho-L-serine at 282, O-phospho-L-serine at 286, O-phospho-L-serine at 290, O-phospho-L-serine at 294, O-phospho-L-serine at 299}
Location: nucleus
Catalyst: CK2A1 (CSNK2A1)
References, PMID: 10652349
Next: step 14

(14) Transport with reaction
Inputs: NFATc (NFATC1) {O-phospho-L-serine at 187, O-phospho-L-threonine at 214, O-phospho-L-threonine at 215, O-phospho-L-serine at 233, O-phospho-L-serine at 237, O-phospho-L-serine at 245, O-phospho-L-serine at 269, O-phospho-L-serine at 278, O-phospho-L-serine at 282, O-phospho-L-serine at 286, O-phospho-L-serine at 290, O-phospho-L-serine at 294, O-phospho-L-serine at 299} [nucleus]
Outputs: NFATc (NFATC1) {inactive, O-phospho-L-serine at 187, O-phospho-L-threonine at 214, O-phospho-L-threonine at 215, O-phospho-L-serine at 233, O-phospho-L-serine at 237, O-phospho-L-serine at 245, O-phospho-L-serine at 269, O-phospho-L-serine at 278, O-phospho-L-serine at 282, O-phospho-L-serine at 286, O-phospho-L-serine at 290, O-phospho-L-serine at 294, O-phospho-L-serine at 299} [cytoplasm]
Catalyst: Exportin 1/Ran/NUP214
References, PMID: 16943420, 9585406, 9072970
Next: step 15

(15)
Inputs: NFATc (NFATC1) {inactive, O-phospho-L-serine at 187, O-phospho-L-threonine at 214, O-phospho-L-threonine at 215, O-phospho-L-serine at 233, O-phospho-L-serine at 237, O-phospho-L-serine at 245, O-phospho-L-serine at 269, O-phospho-L-serine at 278, O-phospho-L-serine at 282, O-phospho-L-serine at 286, O-phospho-L-serine at 290, O-phospho-L-serine at 294, O-phospho-L-serine at 299}
Outputs: NFATc (NFATC1) {active}
Location: cytoplasm
Catalyst: CaM/Ca2+/Calcineurin A alpha-beta B1 {active, form 1}
References, PMID: 12351631
Next: step 16

(16) Transport
Inputs: NFATc (NFATC1) {active} [cytoplasm]
Outputs: NFATc (NFATC1) {active} [nucleus]
Catalyst: RCH1/ importin beta
Negative regulators: NRON (RNA)
Where:
  RCH1/ importin beta = complex of RCH1 (KPNA2), importin beta (KPNB1)
References, PMID: 9834092, 16141075
Next: step 17

(17)
Inputs: NFATc (NFATC1) {active}
Outputs: NFATc (NFATC1) {O-phospho-L-serine at 245, O-phospho-L-serine at 269, O-phospho-L-serine at 294}
Location: nucleus
Catalyst: PKA (PRKACA) {active}
References, PMID: 12351631, 9072970
Next: step 12

(18) Complex assembly
Inputs: Ca2+ [cytoplasm] + CaM
Outputs: CaM/Ca2+ {active, form 2}
Where:
  CaM/Ca2+ {active, form 2} = complex of CaM, Ca2+
Next: step 25, step 24, step 19

(19) Complex assembly
Inputs: CAMK IV (CAMK4) {O-phospho-L-serine at 12, O-phospho-L-serine at 13, O-phospho-L-threonine at 200} + CaM/Ca2+ {active, form 2}
Outputs: CaM/Ca2+/CAMK IV {active}
Where:
  CaM/Ca2+/CAMK IV {active} = complex of CAMK IV (CAMK4) {O-phospho-L-serine at 12, O-phospho-L-serine at 13, O-phospho-L-threonine at 200}, CaM, Ca2+
References, PMID: 9171236
Next: step 20

(20) Complex assembly
Inputs: CaM/Ca2+/CAMK IV {active} + CABIN1/MEF2D {inactive} [nucleus]
Outputs: CABIN1/MEF2D/CaM/Ca2+/CAMK IV {inactive} [nucleus]
Where:
  CABIN1/MEF2D {inactive} = complex of MEF2D, CABIN1
  CABIN1/MEF2D/CaM/Ca2+/CAMK IV {inactive} = complex of CAMK IV (CAMK4) {O-phospho-L-serine at 12, O-phospho-L-serine at 13, O-phospho-L-threonine at 200}, CaM, MEF2D, Ca2+, CABIN1 {O-phospho-L-serine at 2126}
References, PMID: 15902271
Next: step 21

(21)
Inputs: CABIN1/MEF2D/CaM/Ca2+/CAMK IV {inactive} [nucleus] + YWHAQ
Outputs: CABIN1/YWHAQ/CaM/Ca2+/CAMK IV [cytoplasm] + MEF2D {active} [nucleus]
Where:
  CABIN1/YWHAQ/CaM/Ca2+/CAMK IV = complex of CAMK IV (CAMK4) {O-phospho-L-serine at 12, O-phospho-L-serine at 13, O-phospho-L-threonine at 200}, CaM, Ca2+, YWHAQ, CABIN1 {O-phospho-L-serine at 2126}
References, PMID: 15902271
Next: step 22

(22) Complex assembly
Inputs: NFAT1 (NFATC2) {active, O-phospho-L-serine at 53, O-phospho-L-serine at 56, O-phospho-L-threonine at 116, O-phospho-L-serine at 168, O-phospho-L-serine at 243, sumoylated lysine at 682, sumoylated lysine at 895} [nucleus] + CABIN1 + MEF2D {active} [nucleus] + Cbp/p300 [nucleus]
Outputs: MEF2D/NFAT1/Cbp/p300 + CABIN1/Cbp/p300
Where:
  Cbp/p300 = any of p300 (EP300), CBP (CREBBP)
  MEF2D/NFAT1/Cbp/p300 = complex of NFAT1 (NFATC2) {active, O-phospho-L-serine at 53, O-phospho-L-serine at 56, O-phospho-L-threonine at 116, O-phospho-L-serine at 168, O-phospho-L-serine at 243, sumoylated lysine at 682, sumoylated lysine at 895}, MEF2D, Cbp/p300
  CABIN1/Cbp/p300 = complex of CABIN1, Cbp/p300
References, PMID: 10944115, 10933397
Next: step 23

(23) Gene expression
Product: NUR77 (NR4A1)
Positive regulators: MEF2D/NFAT1/Cbp/p300
References, PMID: 10944115

(24) Complex assembly
Inputs: CaM/Ca2+ {active, form 2} + FKBP38 (FKBP8)
Outputs: CaM/Ca2+/FKBP38 {active}
Where:
  CaM/Ca2+/FKBP38 {active} = complex of FKBP38 (FKBP8), CaM, Ca2+
References, PMID: 15757646
Next: step 29

(25) Complex assembly
Inputs: Calcineurin A alpha-beta B1 + CaM/Ca2+ {active, form 2} + CHP1
Outputs: Calcineurin A alpha-beta B1/CHP1 {inactive} + CaM/Ca2+/Calcineurin A alpha-beta B1 {active, form 1}
Where:
  Calcineurin A alpha-beta B1/CHP1 {inactive} = complex of Calcineurin A alpha-beta B1, CHP1
References, PMID: 10593895, 293720

(26) Complex assembly
Inputs: 14-3-3 family/BAD/CaM/Ca2+/Calcineurin A alpha-beta B1
Outputs: BAD + CaM/Ca2+/Calcineurin A alpha-beta B1 {active, form 1} + 14-3-3 family
Where:
  14-3-3 family/BAD/CaM/Ca2+/Calcineurin A alpha-beta B1 = complex of Calcineurin A alpha-beta B1, BAD {O-phospho-L-serine}, CaM, Ca2+, 14-3-3 family
  14-3-3 family = any of YWHAH, YWHAZ, YWHAQ, YWHAS (SFN), 14-3-3 E (YWHAE), YWHAG, YWHAB
References, PMID: 10195903
Next: step 27

(27) Complex assembly
Inputs: BAD + BCL-X(L) (BCL2L1)
Outputs: BAD/BCL-X(L) {form 2}
Where:
  BAD/BCL-X(L) {form 2} = complex of BCL-X(L) (BCL2L1), BAD
References, PMID: 10195903
Next: apoptosis

(28) Complex assembly
Inputs: BCL2 + Calcineurin A alpha-beta B1 + BAX
Outputs: BCL2/BAX + Calcineurin A alpha-beta B1/BCL2 {inactive}
Where:
  BCL2/BAX = complex of BCL2, BAX
  Calcineurin A alpha-beta B1/BCL2 {inactive} = complex of Calcineurin A alpha-beta B1, BCL2
References, PMID: 9109491
Next: step 29, apoptosis

(29)
Inputs: CaM/Ca2+/FKBP38 {active} + Calcineurin A alpha-beta B1/BCL2 {inactive}
Outputs: CaM/Ca2+/Calcineurin A alpha-beta B1 {active, form 1} + FKBP38/BCL2 {active}
Where:
  FKBP38/BCL2 {active} = complex of FKBP38 (FKBP8), BCL2
References, PMID: 15733859, 15757646
Next: apoptosis

(30)
Inputs: NFAT1-c-4-inactive1 (NFATC2) {inactive} [cytoplasm]
Outputs: NFAT1-c-4-active (NFATC2) {active} [nucleus]
Catalyst: CaM/Ca2+/Calcineurin A alpha-beta B1 {active, form 1} | PKC zeta (PRKCZ)
Where:
  NFAT1-c-4-inactive1 (NFATC2) {inactive} = any of NFATc (NFATC1) {inactive, O-phospho-L-serine at 233, O-phospho-L-serine at 237, O-phospho-L-serine at 245, O-phospho-L-serine at 269, O-phospho-L-serine at 278, O-phospho-L-serine at 282, O-phospho-L-serine at 286, O-phospho-L-serine at 290, O-phospho-L-serine at 294, O-phospho-L-serine at 299}, NFAT1 (NFATC2) {inactive, O-phospho-L-serine at 53, O-phospho-L-serine at 56, O-phospho-L-serine at 99, O-phospho-L-serine at 110, O-phospho-L-serine at 171, O-phospho-L-serine at 172, O-phospho-L-serine at 174, O-phospho-L-serine at 175, O-phospho-L-serine at 177, O-phospho-L-serine at 180, O-phospho-L-serine at 213, O-phospho-L-serine at 217, O-phospho-L-serine at 221, O-phospho-L-serine at 236, O-phospho-L-serine at 243, O-phospho-L-serine at 268, O-phospho-L-serine at 274, O-phospho-L-serine at 276, O-phospho-L-serine at 280, O-phospho-L-serine at 326, O-phospho-L-serine at 363}, NFAT4 (NFATC3) {inactive, phosphorylated residue}
  NFAT1-c-4-active (NFATC2) {active} = any of NFATc (NFATC1) {active}, NFAT1 (NFATC2) {active, O-phospho-L-serine at 53, O-phospho-L-serine at 56, O-phospho-L-serine at 99, O-phospho-L-threonine at 116, O-phospho-L-serine at 168, O-phospho-L-serine at 236, O-phospho-L-serine at 243, O-phospho-L-serine at 363, sumoylated lysine at 682, sumoylated lysine at 895}, NFAT4 (NFATC3) {active}
References, PMID: 12021260
Next: step 31

(31)
Inputs: NFAT1-c-4-active (NFATC2) {active}
Location: nucleus

(32)
Inputs: CABIN1
Outputs: CABIN1 {active, phosphorylated residue}
Catalyst: Typical PKCs
Where:
  Typical PKCs = any of PKC delta (PRKCD), PRKCG, PRKCB1, PKC theta (PRKCQ), PRKCB2, PKC alpha (PRKCA), PKC epsilon (PRKCE), PRKCH
References, PMID: 9655484
Next: step 33

(33) Complex assembly
Inputs: Calcineurin A alpha-beta B1 + CABIN1 {active, phosphorylated residue}
Outputs: Calcineurin A alpha-beta B1/CABIN1 {inactive}
Where:
  Calcineurin A alpha-beta B1/CABIN1 {inactive} = complex of Calcineurin A alpha-beta B1, CABIN1 {phosphorylated residue}
References, PMID: 9660798, 9655484

(34) Transport with reaction
Inputs: NFAT4 (NFATC3) {inactive, phosphorylated residue} [cytoplasm]
Outputs: NFAT4 (NFATC3) {active} [nucleus]
Catalyst: CaM/Ca2+/Calcineurin A alpha-beta B1 {active, form 1}
References, PMID: 8684469
Next: positive T cell selection

(35) Complex assembly
Inputs: Calcineurin A alpha-beta B1 + DSCR1L1 (RCAN2)
Outputs: Calcineurin A alpha-beta B1/DSCR1L1 {inactive}
Where:
  Calcineurin A alpha-beta B1/DSCR1L1 {inactive} = complex of Calcineurin A alpha-beta B1, DSCR1L1 (RCAN2)
References, PMID: 10861295

(36) Complex assembly
Inputs: CaM/Ca2+/Calcineurin A alpha-beta B1 {active, form 1}

(37) Complex assembly
Inputs: YWHAQ + NFAT1-c-4-inactive2 (NFATC2) {inactive} [nucleus]
Outputs: NFAT1-c-4/YWHAQ {inactive} [cytoplasm]
Where:
  NFAT1-c-4-inactive2 (NFATC2) {inactive} = any of NFATc (NFATC1) {inactive, O-phospho-L-serine at 233, O-phospho-L-serine at 237, O-phospho-L-serine at 245, O-phospho-L-serine at 269, O-phospho-L-serine at 278, O-phospho-L-serine at 282, O-phospho-L-serine at 286, O-phospho-L-serine at 290, O-phospho-L-serine at 294, O-phospho-L-serine at 299}, NFAT1 (NFATC2) {inactive, O-phospho-L-serine at 53, O-phospho-L-serine at 56, O-phospho-L-serine at 99, O-phospho-L-serine at 110, O-phospho-L-serine at 171, O-phospho-L-serine at 172, O-phospho-L-serine at 174, O-phospho-L-serine at 175, O-phospho-L-serine at 177, O-phospho-L-serine at 180, O-phospho-L-serine at 213, O-phospho-L-serine at 217, O-phospho-L-serine at 221, O-phospho-L-serine at 236, O-phospho-L-serine at 243, O-phospho-L-serine at 268, O-phospho-L-serine at 274, O-phospho-L-serine at 276, O-phospho-L-serine at 280, O-phospho-L-serine at 326, O-phospho-L-serine at 363}, NFAT4 (NFATC3) {inactive, phosphorylated residue}
  NFAT1-c-4/YWHAQ {inactive} = complex of NFAT1-c-4-inactive2 (NFATC2) {inactive}, YWHAQ
References, PMID: 10611249

(38) Complex assembly
Inputs: p38 alpha (MAPK14) {active, O-phospho-L-threonine at 180, O4'-phospho-L-tyrosine at 182} + NFATc (NFATC1) [cytoplasm]
Outputs: NFATc/p38 alpha {inactive} [cytoplasm]
Where:
  NFATc/p38 alpha {inactive} = complex of p38 alpha (MAPK14) {O-phospho-L-threonine at 180, O4'-phospho-L-tyrosine at 182}, NFATc (NFATC1) {phosphorylated residue}
References, PMID: 10652349

(39) Complex assembly
Inputs: Erk1 (MAPK3) {active, O-phospho-L-threonine at 202, O4'-phospho-L-tyrosine at 204} + NFATc (NFATC1)
Outputs: NFATc/ERK1 {inactive}
Location: cytoplasm
Where:
  NFATc/ERK1 {inactive} = complex of NFATc (NFATC1) {O-phospho-L-serine at 172}, Erk1 (MAPK3) {active, O-phospho-L-threonine at 202, O4'-phospho-L-tyrosine at 204}
References, PMID: 10652349

(40) Complex assembly
Inputs: CaM/Ca2+/Calcineurin A alpha-beta B1 {active, form 1} + NFAT4 (NFATC3) [cytoplasm] + JNK2 (MAPK9) {active, O-phospho-L-threonine at 183, O4'-phospho-L-tyrosine at 185} [cytoplasm]
Outputs: CaM/Ca2+/Calcineurin A alpha-beta B1 {active, form 1} + JNK2/NFAT4 {inactive} [cytoplasm]
Where:
  JNK2/NFAT4 {inactive} = complex of NFAT4 (NFATC3) {O-phospho-L-serine at 163, O-phospho-L-serine at 165}, JNK2 (MAPK9) {O-phospho-L-threonine at 183, O4'-phospho-L-tyrosine at 185}
References, PMID: 9374467

(41) Transport
Inputs: NFAT1-c-4 (NFATC2) {active} [cytoplasm]
Outputs: NFAT1-c-4 (NFATC2) {active} [nucleus]
Catalyst: RCH1/ importin beta
Negative regulators: NRON (RNA)
References, PMID: 9834092, 16141075

(42)
Inputs: NFATc (NFATC1)
Outputs: NFATc (NFATC1) {active, O-phospho-L-serine}
Location: cytoplasm
Catalyst: PIM1
References, PMID: 11823475

(43) Complex assembly
Inputs: CaM/Ca2+/Calcineurin A alpha-beta B1 {active, form 1} + Jnk1 (MAPK8) {active, O-phospho-L-threonine at 183, O4'-phospho-L-tyrosine at 185} + NFATc (NFATC1) [cytoplasm]
Outputs: CaM/Ca2+/Calcineurin A alpha-beta B1 {active, form 1} + NFATc/JNK1 {inactive} [cytoplasm]
Where:
  NFATc/JNK1 {inactive} = complex of NFATc (NFATC1) {O-phospho-L-serine at 117, O-phospho-L-serine at 172}, Jnk1 (MAPK8) {active, O-phospho-L-threonine at 183, O4'-phospho-L-tyrosine at 185}
References, PMID: 10866678, 10652349

(44) Complex assembly
Inputs: Calcineurin A alpha-beta B1 + DSCR1 (RCAN1) {O-phospho-L-serine at 158, O-phospho-L-serine at 162}
Outputs: Calcineurin A alpha-beta B1/DSCR1 {inactive}
Where:
  Calcineurin A alpha-beta B1/DSCR1 {inactive} = complex of Calcineurin A alpha-beta B1, DSCR1 (RCAN1)
References, PMID: 16406492, 12925851, 10861295, 12809556

(45) Complex assembly
Inputs: Calcineurin A alpha-beta B1 + FKBP12/FK506
Outputs: Calcineurin A alpha-beta B1/FKBP12/FK506 {inactive}
Catalyst: Ca2+ [cytoplasm]
Where:
  FKBP12/FK506 = complex of FKBP12 (FKBP1A), FK506
  Calcineurin A alpha-beta B1/FKBP12/FK506 {inactive} = complex of Calcineurin A alpha-beta B1, FKBP12 (FKBP1A), FK506
References, PMID: 1715244

(46) Complex assembly
Inputs: Calcineurin A alpha-beta B1 + AKAP79 (AKAP5) + PKA (PRKACA) {active}
Outputs: Calcineurin A alpha-beta B1/AKAP79/PKA {inactive}
Where:
  Calcineurin A alpha-beta B1/AKAP79/PKA {inactive} = complex of Calcineurin A alpha-beta B1, AKAP79 (AKAP5), PKA (PRKACA) {active}
References, PMID: 7528941

Members (52): AKAP5, BAD, BCL2, BCL2L1, CABIN1, CAMK4, CASP3, CHP1, CREBBP, CSNK1A1, CSNK2A1, EP300, FKBP1A, FKBP8, GSK3B, KPNA2, KPNB1, MAP3K1, MAP3K8, MAPK14, MAPK3, MAPK8, MAPK9, MEF2D, NFATC1, NFATC2, NFATC3, NR4A1, NUP214, P55269, P62158, PIM1, PRKACA, PRKCA, PRKCB, PRKCD, PRKCE, PRKCG, PRKCH, PRKCQ, PRKCZ, RAN, RCAN1, RCAN2, SFN, XPO1, YWHAB, YWHAE, YWHAG, YWHAH, YWHAQ, YWHAZ